Pathway figure: Graphic representation of regulation of RRM2 by E2F-1
Paper: Pegylated arginine deiminase synergistically increases the cytotoxicity of gemcitabine in human pancreatic cancer. Rouzbeh Daylami, et al. J Exp Clin Cancer Res. 2014;33(1):102. PMC4279680, F7

Caption: Graphic representation of regulation of RRM2 by E2F-1. Proposed signaling pathway of regulation of RRM2 by E2F-1 with subsequent upstream inhibition or stimulation by gemcitabine or arginine.
